a 1-acyl-2-(9Z-octadecenoyl)-sn-glycero-3-phosphate + H2O = 2-(9Z-octadecenoyl)-sn-glycero-3-phosphate + a fatty acid + H(+)
Rhea reaction RHEA:41167

Left side:
- a 1-acyl-2-(9Z-octadecenoyl)-sn-glycero-3-phosphate [1-acyl-2-oleoyl-sn-glycero-3-phosphate(2−)]: CHEBI:74917; formula C22H38O8PR, charge -2; SMILES *C(=O)OC[C@H](COP(=O)([O-])[O-])OC(=O)CCCCCCC/C=C\CCCCCCCC
- H2O [water]: CHEBI:15377; formula H2O, charge 0; SMILES O
Right side:
- 2-(9Z-octadecenoyl)-sn-glycero-3-phosphate [2-oleoyl-sn-glycero-3-phosphate(2−)]: CHEBI:77593; formula C21H39O7P, charge -2; SMILES CCCCCCCC/C=C\CCCCCCCC(=O)O[C@H](CO)COP(=O)([O-])[O-]
- a fatty acid [fatty acid anion]: CHEBI:28868; formula CO2R, charge -1; SMILES *C(=O)[O-]
- H(+) [hydron]: CHEBI:15378; formula H, charge 1; SMILES [H+]
Reaction SMILES (left to right): *C(=O)OC[C@H](COP(=O)([O-])[O-])OC(=O)CCCCCCC/C=C\CCCCCCCC.[H]O[H]>>CCCCCCCC/C=C\CCCCCCCC(=O)O[C@H](CO)COP(=O)([O-])[O-].*C(=O)[O-].[H+]
Status: approved, chemically balanced.
Gene Ontology function: GO:0008970 glycerophospholipid phospholipase A1 activity
Specific form of: a 1,2-diacyl-sn-glycero-3-phosphate + H2O = a 2-acyl-sn-glycerol 3-phosphate + a fatty acid + H(+) (RHEA:44648)

Literature: PMID:12063250
